A biochemical reaction

Equation
2 Thiosulfate + Decylubiquinone <=> Tetrathionate + Decylubiquinol

Compounds
Thiosulfate (C00320, HS2O3)
Tetrathionate (C02084, H2S4O6)
Decylubiquinone (C15494, C19H30O4)
Decylubiquinol (C15495, C19H32O4)

Substrate-product pairs
Thiosulfate / Tetrathionate (RC03109)

Pathways
Sulfur metabolism (map00920)
Microbial metabolism in diverse environments (map01120)

The reaction described above: thiosulfate:6-decylubiquinone oxidoreductase
KEGG reaction R07177

Enzymes
thiosulfate dehydrogenase (quinone) (EC 1.8.5.2)

Orthologs
thiosulfate dehydrogenase (quinone) (doxDA, K05908)
thiosulfate dehydrogenase (quinone) small subunit (doxA, K16936)
thiosulfate dehydrogenase (quinone) large subunit (doxD, K16937)

Cross-references
RHEA: 10939
